Organism: Escherichia coli K-12
EC: 6.1.1.2

## Function
Involved in nucleotide binding. ATP + L-tryptophan + tRNA(Trp) = AMP + diphosphate + L-tryptophyl-tRNA(Trp).

## Reactions catalysed
L-Tryptophan + Adenosine triphosphate + Hydrogen Ion + tRNA(Trp) => Adenosine monophosphate + Pyrophosphate + L-Tryptophyl-tRNA(Trp)

Enzyme or complex: tryptophanyl-tRNA synthetase (Tryptophanyl-tRNA synthetase, trpS, UniProt P00954)